Ortholog: fructooligosaccharide transport system substrate-binding protein
KEGG ortholog K25670
Symbol: fusA

Functional classification:
  KEGG Orthology (KO) > Brite Hierarchies > Protein families: signaling and cellular processes > Transporters
  Transporters > ABC transporters, prokaryotic type > Saccharide, polyol, and lipid transporters > Fructooligosaccharide transporter

Cross-references:
  COG: COG1653
  TC: 3.A.1.1

References:
  Linke CM et al. The ABC transporter encoded at the pneumococcal fructooligosaccharide utilization locus determines the ability to utilize long- and short-chain fructooligosaccharides. J Bacteriol 195:1031-41 (2013) doi:10.1128/JB.01560-12
  Culurgioni S et al. Structural Basis for Regulation and Specificity of Fructooligosaccharide Import in Streptococcus pneumoniae. Structure 25:79-93 (2017) doi:10.1016/j.str.2016.11.008
